Caption: a | Several pathways of brain energy metabolism in neurons are disrupted (shown with dashed black arrows) in neurodegenerative disorders of ageing (specific disorders with declines are shown in the red boxes). Increased production of reactive oxygen species (ROS) and neuroinflammation that negatively affect brain energy levels are shown with a thick black arrow. The combination of impaired ATP production and increased levels of ROS contributes to declining brain function. b | Molecules or potential therapies implicated in brain energy rescue strategies target six broad pathways: ATP and redox state (light blue); brain glucose transport and/or aerobic glycolysis (dark blue; interventions indicated with an asterisk: adiponectin, ghrelin, insulin (GLUT4 only), nicotinamide riboside, dichloroacetate, N-acetylcysteine, oxaloacetate, glucagon-like peptide 1 (GLP1), glucose-dependent insulinotropic polypeptide (GIP), leptin, amylin, metformin, liraglutide and sitagliptin); anaplerosis and the tricarboxylic acid (TCA) cycle (purple; propionic acid (C3), heptanoic acid (C7), octanoic acid (C8), d-β-hydroxybutyrate (BHB), and ketone esters (KE)); mitochondrial transport and biogenesis (olive-grey); ketogenesis (orange; interventions indicated with two asterisks: BHB, C8, decanoic acid (C10) and KE); or protection against ROS and inflammation (light green; interventions indicated with three asterisks: ghrelin, GLP1, GIP, leptin, adiponectin, metformin, AP39, mitochondrial division inhibitor 1 (mdivi-1), MitoQ, BHB, ketogenic diet and KE). Details of the molecules or potential therapies are shown in (preclinical studies) and , (clinical studies). Complementary interventions such as caloric restriction, ketogenic diet and exercise are not shown. Neurons take up lactate generated by astrocytes and oligodendrocytes (not shown). Medium-chain fatty acids such as decanoic acid and octanoic acid in the circulation can enter astrocytes and produce ketones and acetyl coenzyme A (acetyl-CoA). AAV, adeno-associated virus; AcAc, acetoacetate; acetyl-CoA, acetyl coenzyme A; Ach, acetylcholine; AD, Alzheimer disease; AG, aerobic glycolysis; ALS, amyotrophic lateral sclerosis; ApoE4, E4 isoform of apolipoprotein E; ASO, antisense oligonucleotide; ATP Syn, ATP synthase; DA1, dynamin-related protein antagonist 1; ETC, electron transport chain; FTD, frontotemporal dementia; HD, Huntington disease; MCT, monocarboxylate transporter; mHTT, mutant huntington protein; NR, nicotinamide riboside; PD, Parkinson disease; PGC1α, peroxisome proliferator-activated receptor-γ coactivator 1α; PDH, pyruvate dehydrogenase; PPP, pentose phosphate pathway.
Paper: Brain energy rescue: an emerging therapeutic concept for neurodegenerative disorders of ageing. Stephen C. Cunnane, et al. Nat Rev Drug Discov. ;19(9):609-633. PMC7948516, F3
Pathway figure: Brain energy rescue: an emerging therapeutic concept for neurodegenerative disorders of ageing
